Reaction: Unknown (MNXM1104963) + vanillin (MNXM754) + 2 H2O (WATER) = 1-(3-Methoxy-4-hydroxy)-2-(2-methoxyphenoxy)-1,3-dihydroxypropane (MNXM1133074) + O2 (MNXM735438)
Not balanced or not checked.
Compounds:
- Unknown (MNXM1104963; sabiorkM:7)
- vanillin (MNXM754; chebi:18346), C8H8O3, charge 0, SMILES COC1=CC(C=O)=CC=C1O
- H2O (WATER; mnx:WATER), H2O, charge 0, SMILES [H]O[H]
- 1-(3-Methoxy-4-hydroxy)-2-(2-methoxyphenoxy)-1,3-dihydroxypropane (MNXM1133074; sabiorkM:32154), C16H18O6, charge 0, SMILES COC1=CC=CC=C1OC(CO)C(O)C1=CC(O)=C(O)C=C1
- O2 (MNXM735438; chebi:15379), O2, charge 0, SMILES O=O

The same reaction in each source database:
- SABIO-RK: O2 + 1-(3-Methoxy-4-hydroxy)-2-(2-methoxyphenoxy)-1,3-dihydroxypropane = Unknown + 2 H2O + 4-Hydroxy-3-methoxy-benzaldehyde

Names: laccase
EC numbers: 1.10.3.2 (laccase)
Source identifiers: SABIO-RK 15795
MetaNetX MNXR195179
